A KEGG ortholog group

## Pathways
- ErbB signaling pathway (map04012)
- Ubiquitin mediated proteolysis (map04120)
- Endocytosis (map04144)
- C-type lectin receptor signaling pathway (map04625)
- T cell receptor signaling pathway (map04660)
- Insulin signaling pathway (map04910)
- Measles (map05162)

## Diseases
- Infantile-onset multisystem autoimmune disease (H02540)

## Functional classification
- KEGG Orthology (KO) > Brite Hierarchies > Protein families: genetic information processing > Membrane trafficking
- KEGG Orthology (KO) > Brite Hierarchies > Protein families: genetic information processing > Ubiquitin system
- Enzymes > 2. Transferases > 2.3  Acyltransferases > 2.3.2  Aminoacyltransferases > 2.3.2.27  RING-type E3 ubiquitin transferase
- Membrane trafficking > Endocytosis > Clathrin-mediated endocytosis > Ubiquitin E3 ligases
- Ubiquitin system > Ubiquitin ligases (E3) > Single Ring-finger type E3 > CBL proteins

The ortholog described above: E3 ubiquitin-protein ligase CBL-B
KEGG ortholog K22517
Symbol: CBLB
EC: 2.3.2.27

## Genes in model organisms
- Homo sapiens (human): CBLB
- Mus musculus (house mouse): Cblb
- Rattus norvegicus (rat): Cblb
- Danio rerio (zebrafish): cblb

## References
- Ettenberg SA et al. cbl-b inhibits epidermal growth factor receptor signaling. Oncogene 18:1855-66 (1999) doi:10.1038/sj.onc.1202499
- Keane MM et al. Cloning and characterization of cbl-b: a SH3 binding protein with homology to the c-cbl proto-oncogene. Oncogene 10:2367-77 (1995) PMID:7784085
